yxeR to yxxB operon
Bacillus subtilis 168, SubtiWiki

Genes in order:
1. yxeR (BSU_39450): ethanolamine transporter in/out via proton symport
2. yxxB (BSU_39440): unknown
